Proteostatic consequences of PKB/Akt-mTORC1 pathway manipulation in muscle
Dual roles of mTORC1-dependent activation of the ubiquitin-proteasome system in muscle proteostasis. Marco S. Kaiser, et al. Commun Biol. 2022;5:1141. PMC9613904, F8

Major signaling networks involved in PKB/Akt-mTORC1-mediated muscle proteostasis in control mice (wild type, upper left), with sustained mTORC1 activity (TSCmKO, upper right), sustained mTORC1 activity and Nrf1-kd-mediated proteasome depletion (lower left) and sustained mTORC1 activity with constitutive PKB/Akt activation (lower right). Impairing ubiquitin-proteasome-mediated protein breakdown under conditions with high mTORC1 activity disrupts proteostasis and leads to unhealthy muscles, independent of muscle growth status. Figure created with BioRender.com.

Candidate Homo sapiens genes, from OCR of the figure and alias matching: IRS1, IRS2, TSC1, ULK1, SREBF1
Candidate Mus musculus genes, from OCR of the figure and alias matching: Irs1, Irs2, Tsc1, Ulk1, Srebf1, rs
